MNXR154994: Transport of 14, 15-EET, Diffusion

Reaction: 14,15-epoxy-(5Z,8Z,11Z)-eicosatrienoate (MNXM6053) [side 1] = 14,15-epoxy-(5Z,8Z,11Z)-eicosatrienoate (MNXM6053) [side 2]
Mass and charge balanced. Transport between compartments.
Compounds:
- 14,15-epoxy-(5Z,8Z,11Z)-eicosatrienoate (MNXM6053; chebi:84024), C20H31O3, charge -1, SMILES CCCCCC1OC1C/C=C\C/C=C\C/C=C\CCCC(=O)[O-]

The same reaction in each source database:
- BiGG C14771UPKt (Transport of 14, 15-EET, Diffusion): 14,15-EET [cytosol] = 14,15-EET [extracellular]
- BiGG EX_C14771_e (Exchange of 14, 15-EET): 14,15-EET [model boundary] = 14,15-EET [extracellular]
